Reaction: D-glucose (MNXM1364061) + 1,6-bis-O-galloyl-beta-D-glucose (MNXM3418) = 2 1-O-galloyl-beta-D-glucose (MNXM726679)
Mass and charge balanced.
Compounds:
- D-glucose (MNXM1364061; chebi:4167), C6H12O6, charge 0, SMILES OC[C@H]1OC(O)[C@H](O)[C@@H](O)[C@@H]1O
- 1,6-bis-O-galloyl-beta-D-glucose (MNXM3418; chebi:15723), C20H20O14, charge 0, SMILES O=C(OC[C@H]1O[C@@H](OC(=O)C2=CC(O)=C(O)C(O)=C2)[C@H](O)[C@@H](O)[C@@H]1O)C1=CC(O)=C(O)C(O)=C1
- 1-O-galloyl-beta-D-glucose (MNXM726679; chebi:15834), C13H16O10, charge 0, SMILES O=C(O[C@@H]1O[C@H](CO)[C@@H](O)[C@H](O)[C@H]1O)C1=CC(O)=C(O)C(O)=C1

The same reaction in each source database:
- KEGG: 2 1-O-Galloyl-beta-D-glucose <=> D-Glucose + 1-O,6-O-Digalloyl-beta-D-glucose
- MetaCyc: 2 1-O-galloyl-beta-D-glucose => 1-O,6-O-digalloyl-beta-D-glucose + D-glucopyranose
- Rhea: 2 1-O-galloyl-beta-D-glucose = 1,6-bis-O-galloyl-beta-D-glucose + D-glucose
- ModelSEED: 2 beta-Glucogallin = D-Glucose + 1-O,6-O-Digalloyl-beta-D-glucose

Names: 1-O-galloyl-beta-D-glucose:1-O-galloyl-beta-D-glucose O-galloyltransferase; 1-O-Galloyl-beta-D-glucose:1-O-galloyl-beta-D-glucose; O-galloyltransferase; R00049; beta-glucogallin O-galloyltransferase
EC numbers: 2.3.1.90 (beta-glucogallin O-galloyltransferase)
Source identifiers: KEGG R00049, MetaCyc 2.3.1.90-RXN, Rhea 11416, ModelSEED rxn00039
MetaNetX MNXR106358
